Organism: Plasmodium falciparum 3D7
Source: Malaria Parasite Metabolic Pathways (MPMP)

Proteins in the map:
- PF3D7_0621000

This is the pathway compartporphyrin
